# Alcoholism
KEGG reference pathway map05034
Class: Human Diseases > Substance dependence

Alcoholism, also called dependence on alcohol (ethanol), is a chronic relapsing disorder that is progressive and has serious detrimental health outcomes. As one of the primary mediators of the rewarding effects of alcohol, dopaminergic ventral tegmental area (VTA) projections to the nucleus accumbens (NAc) have been identified. Acute exposure to alcohol stimulates dopamine release into the NAc, which activates D1 receptors, stimulating PKA signaling and subsequent CREB-mediated gene expression, whereas chronic alcohol exposure leads to an adaptive downregulation of this pathway, in particular of CREB function. The decreased CREB function in the NAc may promote the intake of drugs of abuse to achieve an increase in reward and thus may be involved in the regulation of positive affective states of addiction. PKA signaling also affects NMDA receptor activity and may play an important role in neuroadaptation in response to chronic alcohol exposure.

[Interactions and regulation]
  Ethanol inhibits GRIN1 group (GRIN1, GRIN2A, GRIN2B, GRIN2C, GRIN2D, GRIN3A, GRIN3B).
  HDAC1_2 group (HDAC1_2, HDAC3, HDAC4_5, HDAC6, HDAC7, HDAC8, HDAC9, HDAC10, HDAC11) binds the complex of H2A + H2B.
  HAT1 binds the complex of H4 + H3.
  Dopamine activates DRD2 and DRD1.
  DRD2 activates GNAI group (GNAI, GNAO, GNB1, GNB2, GNB3, GNB4, GNB5, GNG2, GNG3, GNG4, GNG5, GNG7, GNG8, GNG10, GNG11, GNG12, GNG13, GNGT1, GNGT2).
  GNAI group activates ADCY5.
  ADCY5 activates 3',5'-Cyclic AMP.
  3',5'-Cyclic AMP activates PKA.
  PKA activates CREB1 group (CREB1, ATF2, ATF4, CREB3, CREB5, ATF6B) by phosphorylation.
  CREB1 group induces expression of CRH, NPY and BDNF.
  BDNF activates NTRK2.
  DRD1 activates GNAS.
  GNAS activates ADCY5.
  Ethanol inhibits SLC29A1_2_3.
  Adenosine activates ADORA2A/ADORA2B.
  ADORA2A/ADORA2B activates GNAS.
  SOS activates HRAS/KRAS/NRAS.
  HRAS/KRAS/NRAS activates ARAF/BRAF/RAF1.
  ARAF/BRAF/RAF1 activates MAP2K1 by phosphorylation.
  MAP2K1 activates ERK by phosphorylation.
  ERK indirectly induces expression of PDYN.
  CALM activates CAMKK1/CAMKK2 and HRAS/KRAS/NRAS.
  ERK indirectly activates CREB1 group.
  CREB1 group induces expression of FOSB.
  CAMKK1/CAMKK2 activates CAMK4.
  CAMK4 activates CREB1 group by phosphorylation.
  PKIA inhibits PKA.
  PKA activates PPP1R1B and GRIN1 group by phosphorylation.
  PPP1R1B inhibits PPP1C.
  PPP1C inhibits GRIN1 group by dephosphorylation.

[Orthologs on the map]
  monoamine oxidase (MAO, aofH, K00274) [EC 1.4.3.4]: human MAOA, MAOB
  tyrosine 3-monooxygenase (TH, K00501) [EC 1.14.16.2]: human TH
  calcium/calmodulin-dependent protein kinase kinase 1 (CAMKK1, K00908) [EC 2.7.11.17]: human CAMKK1
  aromatic-L-amino-acid/L-tryptophan decarboxylase (DDC, TDC, K01593) [EC 4.1.1.28, 4.1.1.105]: human DDC
  calmodulin (CALM, K02183): human CALML6, CALML5, CALM1, CALM2, CALM3, CALML3, CALML4; budding yeast CMD1
  GTPase HRas (HRAS, K02833): human HRAS
  son of sevenless (SOS, K03099): human SOS1, SOS2; budding yeast CDC25
  dopamine receptor D1 (DRD1, K04144): human DRD1
  dopamine receptor D2 (DRD2, K04145): human DRD2
  adenosine receptor A2a (ADORA2A, ADOR, K04266): human ADORA2A
  adenosine receptor A2b (ADORA2B, K04267): human ADORA2B
  protein kinase A (PKA, K04345) [EC 2.7.11.11]: human PRKACA, PRKACB, PRKACG, PRKX; budding yeast TPK1, TPK3, TPK2
  guanine nucleotide-binding protein G(I)/G(S)/G(O) subunit gamma-12 (GNG12, K04347): human GNG12, 648044
  brain-derived neurotrophic factor (BDNF, K04355): human BDNF
  neurotrophic tyrosine kinase receptor type 2 (NTRK2, TRKB, K04360) [EC 2.7.10.1]: human NTRK2
  growth factor receptor-bound protein 2 (GRB2, K04364): human GRB2
  B-Raf proto-oncogene serine/threonine-protein kinase (BRAF, K04365) [EC 2.7.11.1]: human BRAF
  RAF proto-oncogene serine/threonine-protein kinase (RAF1, K04366) [EC 2.7.11.1]: human RAF1
  mitogen-activated protein kinase kinase 1 (MAP2K1, MEK1, K04368) [EC 2.7.12.2]: human MAP2K1
  mitogen-activated protein kinase 1/3 (ERK, MAPK1_3, K04371) [EC 2.7.11.24]: human MAPK1, MAPK3; budding yeast FUS3, KSS1
  cyclic AMP-dependent transcription factor ATF-4 (ATF4, CREB2, K04374): human ATF4
  cyclic AMP-dependent transcription factor ATF-2 (ATF2, CREBP1, K04450): human ATF2
  guanine nucleotide-binding protein G(o) subunit alpha (GNAO, G-ALPHA-O, K04534): human GNAO1
  guanine nucleotide-binding protein G(I)/G(S)/G(T) subunit beta-1 (GNB1, K04536): human GNB1; budding yeast STE4
  guanine nucleotide-binding protein G(I)/G(S)/G(T) subunit beta-2 (GNB2, K04537): human GNB2
  guanine nucleotide-binding protein subunit beta-4 (GNB4, K04538): human GNB4
  guanine nucleotide-binding protein subunit beta-5 (GNB5, K04539): human GNB5
  guanine nucleotide-binding protein G(I)/G(S)/G(O) subunit gamma-3 (GNG3, K04540): human GNG3
  guanine nucleotide-binding protein G(I)/G(S)/G(O) subunit gamma-4 (GNG4, K04541): human GNG4
  guanine nucleotide-binding protein G(I)/G(S)/G(O) subunit gamma-5 (GNG5, K04542): human GNG5
  guanine nucleotide-binding protein G(I)/G(S)/G(O) subunit gamma-7 (GNG7, K04543): human GNG7
  guanine nucleotide-binding protein G(I)/G(S)/G(O) subunit gamma-8 (GNG8, K04544): human GNG8
  guanine nucleotide-binding protein G(I)/G(S)/G(O) subunit gamma-10 (GNG10, K04545): human GNG10
  guanine nucleotide-binding protein G(I)/G(S)/G(O) subunit gamma-11 (GNG11, K04546): human GNG11
  guanine nucleotide-binding protein G(I)/G(S)/G(O) subunit gamma-13 (GNG13, K04547): human GNG13
  guanine nucleotide-binding protein G(T) subunit gamma-T1 (GNGT1, K04548): human GNGT1
  guanine nucleotide-binding protein G(I)/G(S)/G(O) subunit gamma-T2 (GNGT2, K04549): human GNGT2
  guanine nucleotide-binding protein G(i) subunit alpha (GNAI, K04630): human GNAI1, GNAI2, GNAI3; budding yeast GPA2
  guanine nucleotide-binding protein G(s) subunit alpha (GNAS, K04632): human GNAS
  solute carrier family 6 (neurotransmitter transporter, dopamine) member 3 (SLC6A3, DAT, K05036): human SLC6A3
  glutamate receptor ionotropic, NMDA 1 (GRIN1, K05208): human GRIN1
  glutamate receptor ionotropic, NMDA 2A (GRIN2A, K05209): human GRIN2A
  glutamate receptor ionotropic, NMDA 2B (GRIN2B, K05210): human GRIN2B
  glutamate receptor ionotropic, NMDA 2C (GRIN2C, K05211): human GRIN2C
  glutamate receptor ionotropic, NMDA 2D (GRIN2D, K05212): human GRIN2D
  glutamate receptor ionotropic, NMDA 3A (GRIN3A, K05213): human GRIN3A
  glutamate receptor ionotropic, NMDA 3B (GRIN3B, K05214): human GRIN3B
  neuropeptide Y (NPY, K05232): human NPY
  corticotropin-releasing hormone (CRH, K05256): human CRH
  calcium/calmodulin-dependent protein kinase IV (CAMK4, K05869) [EC 2.7.11.17]: human CAMK4
  cyclic AMP-responsive element-binding protein 1 (CREB1, K05870): human CREB1
  histone deacetylase 1/2 (HDAC1_2, K06067) [EC 3.5.1.98]: human HDAC1, HDAC2; budding yeast RPD3
  serine/threonine-protein phosphatase PP1 catalytic subunit (PPP1C, K06269) [EC 3.1.3.16]: human PPP1CA, PPP1CB, PPP1CC; budding yeast PPZ2, GLC7, PPZ1, PPQ1
  SHC-transforming protein 1 (SHC1, K06279): human SHC2, SHC4, SHC3, SHC1
  calcium/calmodulin-dependent protein kinase kinase 2 (CAMKK2, K07359) [EC 2.7.11.17]: human CAMKK2
  guanine nucleotide-binding protein G(I)/G(S)/G(T) subunit beta-3 (GNB3, K07825): human GNB3
  guanine nucleotide-binding protein G(I)/G(S)/G(O) subunit gamma-2 (GNG2, K07826): human GNG2
  GTPase KRas (KRAS, KRAS2, K07827): human KRAS; budding yeast RAS2, RAS1
  GTPase NRas (NRAS, K07828): human NRAS
  adenylate cyclase 5 (ADCY5, K08045) [EC 4.6.1.1]: human ADCY5
  MFS transporter, DHA1 family, solute carrier family 18 (vesicular amine transporter), member A1/2 (SLC18A1_2, VMAT, K08155): human SLC18A1, SLC18A2
  A-Raf proto-oncogene serine/threonine-protein kinase (ARAF, ARAF1, K08845) [EC 2.7.11.1]: human ARAF
  protein FosB (FOSB, K09029): human FOSB
  cyclic AMP-responsive element-binding protein 5 (CREB5, CREBPA, K09047): human CREB5
  cyclic AMP-responsive element-binding protein 3 (CREB3, K09048): human CREB3, CREB3L4, CREB3L2, CREB3L3, CREB3L1
  cyclic AMP-dependent transcription factor ATF-6 beta (ATF6B, CREBL1, K09049): human ATF6B
  histone H2A (H2A, K11251): human H2AL3, H2AC1, H2AC8, H2AC7, H2AX, H2AZ1, H2AC21, H2AB2, H2AB1, MACROH2A2, H2AJ, H2AC19, H2AC13, H2AC15, H2AC14, H2AC16, H2AC6, H2AC4, H2AC17, H2AC18, H2AC20, H2AB3, H2AC12, H2AC11, H2AC25, H2AZ2, MACROH2A1; budding yeast HTA2, HTA1, HTZ1
  histone H2B (H2B, K11252): human 102724334, H2BK1, H2BC26, H2BW1, H2BC1, H2BW2, H2BC5, H2BC3, H2BC18, H2BC12L, H2BC8, H2BC13, H2BC15, H2BC14, H2BC7, H2BC6, H2BC9, H2BC10, H2BC4, H2BC17, H2BC21, H2BC12, H2BC11; budding yeast HTB2, HTB1
  histone H3 (H3, K11253): human H3C14, H3-3A, H3-3B, H3C15, H3Y2, H3Y1, H3-5, H3-7, H3C13, H3-4, H3C1, H3C4, H3C3, H3C6, H3C11, H3C8, H3C12, H3C10, H3C2, H3C7; budding yeast HHT1, HHT2
  histone H4 (H4, K11254): human H4C16, H4C15, H4C9, H4C1, H4C4, H4C6, H4C12, H4C11, H4C3, H4C8, H4C2, H4C5, H4C13, H4C7, H4C14; budding yeast HHF1, HHF2
  histone acetyltransferase 1 (HAT1, KAT1, K11303) [EC 2.3.1.48]: human HAT1; budding yeast HAT1
  histone deacetylase 3 (HDAC3, K11404) [EC 3.5.1.98]: human HDAC3
  histone deacetylase 8 (HDAC8, K11405) [EC 3.5.1.98]: human HDAC8
  histone deacetylase 4/5 (HDAC4_5, K11406) [EC 3.5.1.98]: human HDAC5, HDAC4
  histone deacetylase 6 (HDAC6, K11407) [EC 3.5.1.98]: human HDAC6; budding yeast HDA1
  histone deacetylase 7 (HDAC7, K11408) [EC 3.5.1.98]: human HDAC7
  histone deacetylase 9 (HDAC9, K11409) [EC 3.5.1.98]: human HDAC9
  histone deacetylase 11 (HDAC11, K11418) [EC 3.5.1.98]: human HDAC11
  solute carrier family 29 (equilibrative nucleoside transporter), member 1/2/3 (SLC29A1_2_3, ENT1_2_3, K15014): human SLC29A1, SLC29A2, SLC29A3; budding yeast FUN26
  protein phosphatase 1 regulatory subunit 1B (PPP1R1B, DARPP32, K15494): human PPP1R1B
  proenkephalin B (prodynorphin) (PDYN, PENKB, K15840): human PDYN
  cAMP-dependent protein kinase inhibitor alpha (PKIA, K15985): human PKIA
  SHC-transforming protein 2 (SHC2, K17447): human SHC2
  SHC-transforming protein 3 (SHC3, K17448): human SHC3
  SHC-transforming protein 4 (SHC4, K17449): human SHC4
  histone deacetylase 10 (HDAC10, K18671) [EC 3.5.1.98]: human HDAC10

[Compounds]
  L-Glutamate (C00025)
  Hydrogen peroxide (C00027)
  Calcium cation (C00076)
  L-Tyrosine (C00082)
  Adenosine (C00212)
  3,4-Dihydroxy-L-phenylalanine (C00355)
  Ethanol (C00469)
  3',5'-Cyclic AMP (C00575)
  3,4-Dihydroxyphenylacetate (C01161)
  Dopamine (C03758)

[Diseases]
  Alcohol dependence (H01611)

[Related pathways]
  MAPK signaling pathway (map04010)
  Dopaminergic synapse (map04728)

[Cross-references]
  GO: 0045471

[References]
  Spanagel R. Alcoholism: a systems approach from molecular physiology to addictive behavior. Physiol Rev 89:649-705 (2009) doi:10.1152/physrev.00013.2008
  Newton PM and Messing RO. Intracellular signaling pathways that regulate behavioral responses to ethanol. Pharmacol Ther 109:227-37 (2006) doi:10.1016/j.pharmthera.2005.07.004
  Mailliard WS and Diamond I. Recent advances in the neurobiology of alcoholism: the role of adenosine. Pharmacol Ther 101:39-46 (2004) doi:10.1016/j.pharmthera.2003.10.002
  Ron D and Jurd R. The "ups and downs" of signaling cascades in addiction. Sci STKE 2005:re14 (2005) doi:10.1126/stke.3092005re14
  Diana M et al. Enduring effects of chronic ethanol in the CNS: basis for alcoholism. Alcohol Clin Exp Res 27:354-61 (2003) doi:10.1097/01.ALC.0000057121.36127.19
  Moonat S et al. Neuroscience of alcoholism: molecular and cellular mechanisms. Cell Mol Life Sci 67:73-88 (2010) doi:10.1007/s00018-009-0135-y
  Pandey SC. The gene transcription factor cyclic AMP-responsive element binding protein: role in positive and negative affective states of alcohol addiction. Pharmacol Ther 104:47-58 (2004) doi:10.1016/j.pharmthera.2004.08.002
  Zhang TA et al. Coincident signaling in mesolimbic structures underlying alcohol reinforcement. Biochem Pharmacol 72:919-27 (2006) doi:10.1016/j.bcp.2006.04.022
  Maldve RE et al. DARPP-32 and regulation of the ethanol sensitivity of NMDA receptors in the nucleus accumbens. Nat Neurosci 5:641-8 (2002) doi:10.1038/nn877
  Lovinger DM. NMDA receptors lose their inhibitions. Nat Neurosci 5:614-6 (2002) doi:10.1038/nn0702-614
  Hyman SE et al. Neural mechanisms of addiction: the role of reward-related learning and memory. Annu Rev Neurosci 29:565-98 (2006) doi:10.1146/annurev.neuro.29.051605.113009
  Berke JD and Hyman SE. Addiction, dopamine, and the molecular mechanisms of memory. Neuron 25:515-32 (2000) doi:10.1016/S0896-6273(00)81056-9
  Clapp P et al. How Adaptation of the Brain to Alcohol Leads to Dependence: A Pharmacological Perspective. Alcohol Res Health 31:310-339 (2008)
  Jeanes ZM et al. In vivo chronic intermittent ethanol exposure reverses the polarity of synaptic plasticity in the nucleus accumbens shell. J Pharmacol Exp Ther 336:155-64 (2011) doi:10.1124/jpet.110.171009
  Lee AM and Messing RO. Protein kinases and addiction. Ann N Y Acad Sci 1141:22-57 (2008) doi:10.1196/annals.1441.022
  Repunte-Canonigo V et al. Increased expression of protein kinase A inhibitor alpha (PKI-alpha) and decreased PKA-regulated genes in chronic intermittent alcohol exposure. Brain Res 1138:48-56 (2007) doi:10.1016/j.brainres.2006.09.115
  Logrip ML et al. Dynorphin is a downstream effector of striatal BDNF regulation of ethanol intake. FASEB J 22:2393-404 (2008) doi:10.1096/fj.07-099135
  Shukla SD et al. Emerging role of epigenetics in the actions of alcohol. Alcohol Clin Exp Res 32:1525-34 (2008) doi:10.1111/j.1530-0277.2008.00729.x
  Pascual M et al. Repeated alcohol administration during adolescence causes changes in the mesolimbic dopaminergic and glutamatergic systems and promotes alcohol intake in the adult rat. J Neurochem 108:920-31 (2009) doi:10.1111/j.1471-4159.2008.05835.x
  Li J et al. Region-specific induction of FosB/DeltaFosB by voluntary alcohol intake: effects of naltrexone. Alcohol Clin Exp Res 34:1742-50 (2010) doi:10.1111/j.1530-0277.2010.01261.x
  PubMed ids linked to this entry: 10774721, 12068305, 12085089, 12605085, 14729391, 15500908, 16102840, 16278489, 16764827, 16776597, 17270154, 18310464, 18616668, 18991950, 19077056, 19342616, 19756388, 20626732, 20729980, 20947635
